mir153c (ZFIN:ZDB-MIRNAG-090929-165)
GO-CAM causal activity model. Organism: Danio rerio.

Annotated activities:
- mir153c acts causally upstream of or within skeletal system development [mutant phenotype: PMID 22253472]
- mir153c acts causally upstream of or within larval locomotory behavior [mutant phenotype: PMID 22253472]